TBC1D17: innate immunity interactions
Curated in InnateDB. Organism: Homo sapiens.

- LYL1 interacts with TBC1D17 (physical association; TBC1D17 dna). chromatin immunoprecipitation array, lymphocyte, chronic myeloid leukemia cell line, PMID 18160048